Candidate Homo sapiens genes, from OCR of the figure and alias matching: AZIN2, CNTN3

Caption: Panthotenate and CoA biosynthetic pathway
Paper: A novel way to synthesize pantothenate in bacteria involves β‐alanine synthase present in uracil degradation pathway. Mariana López‐Sámano, et al. Microbiologyopen. 2020 Apr;9(4):e1006. PMC7142369, AF1
Pathway figure: Panthotenate and CoA biosynthetic pathway
